Glycine biosynthesis in Mycolicibacterium paratuberculosis (strain ATCC BAA-968 / K-10) (Mycobacterium paratuberculosis)

Class: Amino-acid biosynthesis

Sub-pathway: glycine from L-serine
Step 1 of 1: Serine hydroxymethyltransferase, gene glyA (MAP_2699c), UniProt Q73WG1, EC 2.1.2.1
  (6R)-5,10-methylene-5,6,7,8-tetrahydrofolate + glycine + H2O = (6S)-5,6,7,8-tetrahydrofolate + L-serine [RHEA:15481]
  Cofactors: pyridoxal 5'-phosphate
  Location: Cytoplasm
  Evidence for the pathway: by sequence model
